5-hydroxybenzimidazolyl adenosylcobamide biosynthesis from adenosylcobinamide-GDP

Organisms with evidence: Pelobacter propionicus, Methanosarcina barkeri
Source: MetaCyc

Reaction steps:
1. β-nicotinate D-ribonucleotide + 5-hydroxybenzimidazole => 5-hydroxybenzimidazole ribotide phosphate + nicotinate + H+ (EC 2.4.2.21; RXN-19299)
   enzyme: nicotinate-nucleotide--5-hydroxybenzimidazole phosphoribosyltransferase [Pelobacter propionicus], encoded by cobT (A1AST5)
2. adenosylcobinamide-GDP + 5-hydroxybenzimidazole ribotide phosphate => Coα-[α-(5-hydroxybenzimidazolyl)]-Coβ-adenosylcobamide 5'-phosphate + GMP + H+ (EC 2.7.8.26; RXN-19303)
   enzyme: adenosylcobinamide-GDP 5-hydroxybenzimidazole ribotide phosphate transferase [Methanosarcina barkeri], encoded by cobS (Mbar_A3456)
3. Coα-[α-(5-hydroxybenzimidazolyl)]-Coβ-adenosylcobamide 5'-phosphate + H2O => Coα-[α-(5-hydroxybenzimidazolyl)]-Coβ-adenosylcobamide + phosphate (EC 3.1.3.73; RXN-19320)
   enzyme: Coα-[α-(5-hydroxybenzimidazolyl)]-Coβ-adenosylcobamide 5'-phosphate phosphatase [Methanosarcina barkeri], encoded by cobZ (A0A0E3SMI0)

Genes (3): cobT, cobS, cobZ

Identifier: PWY-7969
Pathway class: Adenosylcobamide Biosynthesis
Linked pathways: adenosylcobinamide-GDP -> adenosylcobinamide-GDP salvage from cobinamide I
Expected taxonomic range: Archaea; Bacteria
Key reactions: 5-hydroxybenzimidazole synthase
